proteolysis and signaling pathway of notch

Organism: Homo sapiens
Source: BioCarta (as imported by the Pathway Interaction Database) notchpathway

Steps (the source gives no order; links and order are inferred where one step's product is used by another):

(1)
Reaction: NOTCH precursor (NOTCH1) → NOTCH
Takes place in: endoplasmic reticulum
Catalyst: ADAM17/TACE | gamma-secretase precursor | prohormone convertase (FURIN)
Where:
  gamma-secretase precursor = complex of Presenilin 1 (PSEN1)
Leads to: step 2

(2) Transport
Reaction: NOTCH [endoplasmic reticulum] → NOTCH
Leads to: step 3

(3) Complex assembly
Reaction: 2 NOTCH → NOTCH/NOTCH
Where:
  NOTCH/NOTCH = complex of 2 NOTCH
Leads to: step 4

(4) Complex assembly
Reaction: DELTA (DLL1) + NOTCH/NOTCH → DELTA/NOTCH/NOTCH
Where:
  DELTA/NOTCH/NOTCH = complex of DELTA (DLL1), 2 NOTCH
Leads to: step 5

(5) Complex assembly
Reaction: DELTA/NOTCH/NOTCH → DELTA/NOTCH/NOTCH(cleaved) [extracellular region] + NEXT
Catalyst: ADAM17/TACE
Where:
  DELTA/NOTCH/NOTCH(cleaved) = complex of DELTA (DLL1), 2 NOTCH
Leads to: step 6

(6)
Reaction: NEXT → NICD [cytoplasm]
Catalyst: gamma-secretase precursor
Leads to: step 7

(7) Transport
Reaction: NICD [cytoplasm] → NICD [nucleus]
Leads to: step 8

(8) Complex assembly
Reaction: CSL (RBPJ) + NICD → NICD/CSL
Takes place in: nucleus
Where:
  NICD/CSL = complex of CSL (RBPJ), NICD
Leads to: step 9

(9) Gene expression
Positive regulators: NICD/CSL [nucleus]

Participating genes (6): ADAM17, DLL1, FURIN, NOTCH1, PSEN1, RBPJ